RHEA:22276: 2-oxoaldehyde dehydrogenase (NAD(+))

Enzyme classification: EC 1.2.1.23, 2-oxoaldehyde dehydrogenase (NAD(+))
Equation: 2-oxoaldehyde + NAD(+) + H2O = a 2-oxocarboxylate + NADH + 2 H(+)
Left side:
- 2-oxoaldehyde [2-oxo aldehyde]: CHEBI:27659; formula C2HO2R, charge 0; SMILES *C(=O)C=O
- NAD(+) [NAD(1−)]: CHEBI:57540; formula C21H26N7O14P2, charge -1; SMILES NC(=O)c1ccc[n+]([C@@H]2O[C@H](COP(=O)([O-])OP(=O)([O-])OC[C@H]3O[C@@H](n4cnc5c(N)ncnc54)[C@H](O)[C@@H]3O)[C@@H](O)[C@H]2O)c1
- H2O [water]: CHEBI:15377; formula H2O, charge 0; SMILES O
Right side:
- a 2-oxocarboxylate [2-oxo monocarboxylic acid anion]: CHEBI:35179; formula C2O3R, charge -1; SMILES [1*]C(=O)C(=O)[O-]
- NADH [NADH(2−)]: CHEBI:57945; formula C21H27N7O14P2, charge -2; SMILES NC(=O)C1=CN([C@@H]2O[C@H](COP(=O)([O-])OP(=O)([O-])OC[C@H]3O[C@@H](n4cnc5c(N)ncnc54)[C@H](O)[C@@H]3O)[C@@H](O)[C@H]2O)C=CC1
- 2 x H(+) [hydron]: CHEBI:15378; formula H, charge 1; SMILES [H+]
Reaction SMILES (left to right): *C(=O)C([H])=O.NC(=O)C1=CC=C[N+]([C@@H]2O[C@H](COP(=O)([O-])OP(=O)([O-])OC[C@H]3O[C@@H](N4C=NC5=C4N=CN=C5N)[C@H](O)[C@@H]3O)[C@@H](O)[C@H]2O)=C1.[H]O[H]>>[1*]C(=O)C(=O)[O-].NC(=O)C1=CN([C@@H]2O[C@H](COP(=O)([O-])OP(=O)([O-])OC[C@H]3O[C@@H](N4C=NC5=C4N=CN=C5N)[C@H](O)[C@@H]3O)[C@@H](O)[C@H]2O)C=CC1.[H+].[H+]
Status: approved, chemically balanced.
Gene Ontology function: GO:0047551 2-oxoaldehyde dehydrogenase (NAD+) activity
Cross-references: MetaCyc 2-OXOALDEHYDE-DEHYDROGENASE-NAD%2B-RXN; KEGG R01337
Specific form of: an aldehyde + NAD(+) + H2O = a carboxylate + NADH + 2 H(+) (RHEA:16185)
General form of 1 reaction(s):
- methylglyoxal + NAD(+) + H2O = pyruvate + NADH + 2 H(+) (RHEA:52004)

Literature: PMID:7107625, PMID:7107626
